Enolase (gene ENO, UniProt Q181T5, HMDBP13235); also called 2-phospho-D-glycerate hydro-lyase, 2-phosphoglycerate dehydratase

Organism: Clostridioides difficile 630
EC: 4.2.1.11
Specific function: Catalyzes the reversible conversion of 2-phosphoglycerate into phosphoenolpyruvate. It is essential for the degradation of carbohydrates via glycolysis.
Domains: Enolase_C (PF00113), Enolase_N (PF03952)

Pathways:
Biosynthesis of amino acids (map01230); Biosynthesis of secondary metabolites (map01110); Carbon metabolism (map01200); glycolysis; Glycolysis / Gluconeogenesis (map00010); Methane metabolism (map00680); Microbial metabolism in diverse environments (map01120); RNA degradation (map03018)

Gene Ontology:
Biological process: glycolysis
Cellular component: cell surface; extracellular region; phosphopyruvate hydratase complex
Molecular function: phosphopyruvate hydratase activity; magnesium ion binding

References:
PMID 16804543